Reaction: L-tyrosine [side 1] = L-tyrosine [side 2]
Mass and charge balanced. Transport between compartments.
Compounds:
- L-tyrosine (MNXM76; chebi:58315), C9H11NO3, charge 0, SMILES [NH3+][C@@H](CC1=CC=C(O)C=C1)C(=O)[O-]

The same reaction in each source database:
- BiGG: L-Tyrosine [model boundary] = L-Tyrosine [extracellular]
- BiGG: L-Tyrosine [model boundary] = L-Tyrosine [cytosol]
- BiGG: L-Tyrosine [cytosol] = L-Tyrosine [extracellular]
- BiGG: L-Tyrosine [periplasm] = L-Tyrosine [extracellular]
- BiGG: L-Tyrosine [periplasm] = L-Tyrosine [cytosol]
- BiGG: L-Tyrosine [mitochondrion] = L-Tyrosine [cytosol]
- MetaCyc: L-tyrosine [outside] => L-tyrosine [inside]
- Rhea: L-tyrosine(in) = L-tyrosine(out)
- SABIO-RK: L-Tyrosine [inside] <=> L-Tyrosine [outside]
- SABIO-RK: Tyrosine [inside] <=> Tyrosine [outside]
- ModelSEED: L-Tyrosine [inside] = L-Tyrosine [outside]
- ModelSEED: L-Tyrosine [outside] = L-Tyrosine [inside]
- VMH: L-tyrosine [extracellular] => L-tyrosine [periplasm]
- VMH: L-tyrosine [extracellular] => L-tyrosine [cytosol]
- VMH: L-tyrosine [cytosol] => L-tyrosine [mitochondrion]
- VMH: L-tyrosine [lysosome] => L-tyrosine [cytosol]

Names: L-Tyrosine exchange; Sink tyr L; L-tyrosine transport; L-tyrosine transport via diffusion (extracellular to periplasm); L-tyrosine transport out (periplasm); Vesicular transport; EX_tyr_L_e; L-tyrosine transport via diffusion; RXN66-446.ce; TYRtex; TR_met1159_c_p; TR_met1159_c_m

Source identifiers: BiGG EX_tyr__L_e, BiGG SK_tyr__L_c, BiGG TYRt, BiGG TYRtex, BiGG TYRtipp, BiGG r1078, MetaCyc RXN66-446, Rhea 68572, SABIO-RK 13471, SABIO-RK 14851, ModelSEED rxn09339, ModelSEED rxn10974, ModelSEED rxn33271, ModelSEED rxn33273, VMH TYR_Ltex, VMH TYRt, VMH r1078, VMH r1080
MetaNetX MNXR105002
